Organism: Pseudomonas aeruginosa PAO1
Location: Cytoplasmic
General function: oxidation-reduction process
Specific function: oxidoreductase activity

Protein: hypothetical protein (PA0187)